MNXR167969: reaction in the MetaNetX namespace

Reaction: 9R-hydroperoxy(5Z,7E,11Z,14Z)-eicosatetraenoate = (5Z,8Z,11Z,14Z)-eicosatetraenoate + O2
Mass and charge balanced.

The same reaction in each source database:
- Rhea 41247: (5Z,8Z,11Z,14Z)-eicosatetraenoate + O2 = 9R-hydroperoxy(5Z,7E,11Z,14Z)-eicosatetraenoate
- Rhea 63288: (5Z,8Z,11Z,14Z)-eicosatetraenoate + O2 = 9-hydroperoxy-(5Z,7E,11Z,14Z)-eicosatetraenoate
